Organisms with evidence: Camellia ptilophylla
Source: PlantCyc 17.0

Steps:
1. xanthine + S-adenosyl-L-methionine => H+ + 3-methylxanthine + S-adenosyl-L-homocysteine
   no enzyme is linked to this step in the database
2. S-adenosyl-L-methionine + 3-methylxanthine => H+ + theobromine + S-adenosyl-L-homocysteine
   no enzyme is linked to this step in the database

This is the pathway theobromine biosynthesis II (via xanthine)

Identifier: PWY-5040
Pathway class: Purine Alkaloid Biosynthesis
Expected taxonomic range: Malvaceae; Rubiaceae; Theaceae

Summary:
Theobromine is the immediate precursor of caffeine biosynthesis in caffeine accumulating plants such as coffee and tea plants. However theobromine plants accumulate theobromine instead of caffeine as the predominant purine alkaloid. The major route of theobromine biosynthesis theobromine biosynthesis I is similar to the major pathway of caffeine biosynthesis caffeine biosynthesis I, except that conversion of theobromine to caffeine is very slow or blocked in these plants. In addition to the major route, theobromine can also be derived from xanthine, although the majority of the xanthine pool is readily degraded to CO2 via purine degradation. No enzyme information is available.
